Automatic matches of the figure's words to Homo sapiens gene names (unchecked): CLINT1, ACTG2, RASA1, ACTA1, CDC42, ACTC1, ACTG1, ACTA2, ACTB

Caption: Model of the potential roles of the ENTH domain of Ent1/2p. Clathrin and endocytic regulatory proteins (purple), including Ent1/2p (the ENTH domain alone is shown), localize to sites of endocytosis where they contribute to membrane deformation and curvature. By means of the actions of Arp2/3, actin (green) assembles into an actin patch that contributes to membrane invagination. The ENTH domains bind and sequester/inhibit Cdc42 GAPs, allowing for local activation of Cdc42. Through a Gic1/2/Bni1 pathway, actin cables are assembled that direct secretory vesicle in a myosin-dependent manner. Cdc42·GTP can also contribute to actin patch formation by signaling to activation of Arp2/3.
Paper: There’s a GAP in the ENTH domain. Brigitte Ritter, et al. Proc Natl Acad Sci U S A. 2006 Mar 14;103(11):3953-3954. PMC1449625, Fig. 2
Pathway figure: Model of the potential roles of the ENTH domain of Ent1/2p
